Organism: Homo sapiens
EC: 2.7.2.3

Function
In addition to its role as a glycolytic enzyme, it seems that PGK-1 acts as a polymerase alpha cofactor protein (primer recognition protein).

Reactions catalysed
Glyceric acid 1,3-biphosphate + Adenosine diphosphate => 3-Phosphoglyceric acid + Adenosine triphosphate
Lamivudine-diphosphate + Adenosine triphosphate => Lamivudine-triphosphate + Adenosine diphosphate

Enzyme or complex: Phosphoglycerate kinase 1 (PGK1, UniProt P00558)